MNXR204930: reaction in the MetaNetX namespace

Reaction: Pentaglutamyl folate (THF) (MNXM3687) + L-glutamate (MNXM741173) = Hexaglutamyl folate (MNXM56392) + H2O (WATER)
Not balanced or not checked.
Compounds:
- Pentaglutamyl folate (THF) (MNXM3687; biggM:5thf), C39H45N11O18, charge -6, SMILES [NH-]C1=NC2=C(NC(CNC3=CC=C(C(=O)N(C(=O)CCC(N)C(=O)[O-])[C@@](C(=O)CCC(N)C(=O)[O-])(C(=O)OC(=O)CCC(N)C(=O)[O-])C(CC(=O)[O-])C(=O)CCC(N)C(=O)[O-])C=C3)CN2)C(O)=N1
- L-glutamate (MNXM741173; chebi:29985), C5H8NO4, charge -1, SMILES [NH3+][C@@H](CCC(=O)[O-])C(=O)[O-]
- Hexaglutamyl folate (MNXM56392; hmdb:HMDB0006563), C44H54N12O21, charge 0, SMILES NC1=NC(=O)C2=C(N=CC(CNC3=CC=C(C(=O)N(C(=O)CC[C@H](N)C(=O)O)[C@](C(=O)CC[C@H](N)C(=O)O)(C(=O)OC(=O)CC[C@H](N)C(=O)O)C(CC(=O)O)(C(=O)CC[C@H](N)C(=O)O)C(=O)CC[C@H](N)C(=O)O)C=C3)=N2)N1
- H2O (WATER; mnx:WATER), H2O, charge 0, SMILES [H]O[H]

The same reaction in each source database:
- VMH GGH_6THFe: Water + hexaglutamyl folate  (THF) => L-glutamate + pentaglutamyl folate (THF)
- VMH GGH_6THFl: Water + hexaglutamyl folate  (THF) => pentaglutamyl folate (THF) + L-glutamate
